Compound: 2,3',4,6-Tetrahydroxybenzophenone
KEGG compound C06355

Properties
Formula: C13H10O5
Exact mass: 246.0528
Mol weight: 246.21

Reactions
3 Malonyl-CoA + 3-Hydroxybenzoyl-CoA <=> 4 CoA + 2,3',4,6-Tetrahydroxybenzophenone + 3 CO2 (R04709, EC 2.3.1.151)

Cross-references
PubChem: 8591
ChEBI: 15718
KNApSAcK: C00029431
J-GLOBAL: J711.112F
